Kidney Function - Distal Convoluted Tubule (SMP0121012, PW122279)

Organism: Homo sapiens
Category: Metabolite Pathway / Physiological

Reactions:
1. Transport: Water [Extracellular Space] => Water [Cytosol]; transporter: Aquaporin-2 (AQP2)
2. Transport: 3 Sodium [Cytosol] + 2 Potassium [Extracellular Space] => 3 Sodium [Extracellular Space] + 2 Potassium [Cytosol]; transporter: Sodium/potassium ATPase (ATP1B2, ATP1A1, ATP1B1, FXYD2, ATP1A4, ATP1A2, ATP1B3, ATP1A3)
3. Transport: Calcium [Extracellular Space] => Calcium [Cytosol]; transporter: Transient receptor potential cation channel subfamily V member 5 (TRPV5)
4. Transport: Sodium [Extracellular Space] + Chloride ion [Extracellular Space] => Chloride ion [Cytosol] + Sodium [Cytosol]; transporter: Solute carrier family 12 member 3 (SLC12A3)
5. Transport: Chloride ion [Cytosol] => Chloride ion [Extracellular Space]; transporter: Chloride channel protein ClC-Ka (CLCNKA)
6. Transport: Sodium [Extracellular Space] + Calcium [Cytosol] => Calcium [Extracellular Space] + Sodium [Cytosol]; transporter: Sodium/calcium exchanger 1 (SLC8A1)
7. Transport: Water [Cytosol] => Water [Extracellular Space]; transporter: Aquaporin-3 (AQP3)
8. Transport: Potassium [Cytosol] + Hydrogen Ion [Extracellular Space] => Hydrogen Ion [Cytosol] + Potassium [Extracellular Space]; transporter: H(+)/K(+) ATPase subunit (ATP4B, ATP4A)

Regulation:
Angiotensin II activates (+) Aldosterone
Angiotensin II activates (+) Vasopressin
Renin (REN) activates (+) Angiotensin I
Angiotensin I activates (+) Angiotensin II

Proteins:
Sodium/potassium-transporting ATPase subunit alpha-3 (ATP1A3, P13637); ATPase, (Na+)/K+ transporting, beta 4 polypeptide (B7ZKV8); Chloride channel protein ClC-Ka (CLCNKA, P51800); Potassium-transporting ATPase subunit beta (ATP4B, P51164); Sodium/potassium-transporting ATPase subunit gamma (FXYD2, P54710); Potassium-transporting ATPase alpha chain 1 (ATP4A, P20648); Sodium/potassium-transporting ATPase subunit beta-3 (ATP1B3, P54709); Transient receptor potential cation channel subfamily V member 5 (TRPV5, Q9NQA5); Sodium/calcium exchanger 1 (SLC8A1, P32418); Sodium/potassium-transporting ATPase subunit beta-1 (ATP1B1, P05026); Aquaporin-3 (AQP3, Q92482); Solute carrier family 12 member 3 (SLC12A3, P55017); Sodium/potassium-transporting ATPase subunit beta-2 (ATP1B2, P14415); Aquaporin-2 (AQP2, P41181); Sodium/potassium-transporting ATPase subunit alpha-4 (ATP1A4, Q13733); Renin (REN, P00797); Sodium/potassium-transporting ATPase subunit alpha-1 (ATP1A1, P05023); Sodium/potassium-transporting ATPase subunit alpha-2 (ATP1A2, P50993)

Metabolites:
Aldosterone; Angiotensin I; Angiotensin II; Calcium; Chloride ion; Hydrogen Ion; Potassium; Sodium; Vasopressin; Water

Summary:
The distal convoluted tubule of the nephron is the part of the kidney between the loop of henle and the collecting duct. When renin is released from the kidneys, it causes the activation of angiotensin I in the blood circulation which is cleaved to become angiotensin II. Angiotensin II stimulates the release of aldosterone from the adrenal cortex and release of vasopressin from the posterior pituitary gland. When in the circulation, vasopressin eventually binds to receptors on epithelial cells in the distal convoluted tubule. This causes vesicles that contain aquaporins to fuse with the plasma membrane. Aquaporins are proteins that act as water channels once they have bound to the plasma membrane. As a result, the permeability of the distal convoluted tubule changes to allow for water reabsorption back into the blood circulation. In addition, sodium, chlorine, and calcium are also reabsorbed back into the systemic circulation via their respective channels and exchangers. However, aldosterone is a major regulator of the reabsorption of these ions as well, as it changes the permeability of the distal convoluted tubule to these ions. As a result, a high concentration of sodium, chlorine, and calcium in the blood vessels occurs. The reabsorption of ions and water increases blood fluid volume and blood pressure.

References:
PMID 24944035, PMID 24855283, PMID 8812482, PMID 12112667, PMID 8528245, PMID 8041726, PMID 14702039